Anaplerotic reactions in Blattabacterium cuenoti
Subsystem of González-Domenech2012_MetabolicNetwork_iCG238 (BioModels MODEL1110130000), a genome-scale metabolic model of Blattabacterium cuenoti. It holds 3 reactions and 3 genes.

1. malic enzyme (NADP) (ME2), EC 1.1.1.40
   L-Malate_C4H4O5 + Nicotinamide adenine dinucleotide phosphate_C21H25N7O17P3 → CO2_CO2 + Nicotinamide adenine dinucleotide phosphate - reduced_C21H26N7O17P3 + Pyruvate_C3H3O3  (cytosol)
   Genes: BLBBGE_412

2. inorganic diphosphatase (PPA), EC 3.6.1.1
   H2O_H2O + Diphosphate_HO7P2 → H+_H + 2 Phosphate_HO4P  (cytosol)
   Genes: BLBBGE_010

3. phosphoenolpyruvate carboxykinase (PPCK), EC 4.1.1.49
   ATP_C10H12N5O13P3 + Oxaloacetate_C4H2O5 → ADP_C10H12N5O10P2 + CO2_CO2 + Phosphoenolpyruvate_C3H2O6P  (cytosol)
   Genes: BLBBGE_077